Toll-like receptor 8 (TLR8, UniProt Q9NR97)

Organism: Homo sapiens

Function
Key component of innate and adaptive immunity. TLRs (Toll-like receptors) control host immune response against pathogens through recognition of molecular patterns specific to microorganisms. Acts via MYD88 and TRAF6, leading to NF-kappa-B activation, cytokine secretion and the inflammatory response.

Regulation
Double-Stranded RNA activates (+) Toll-like receptor 8
Toll-like receptor 8 activates (+) MYD88,IRAK (myddosome)